gbp4 (ZFIN:ZDB-GENE-060531-46)
GO-CAM causal activity model. Organism: Danio rerio.

Annotated activities:
- gbp4 acts causally upstream of or within neutrophil-mediated killing of bacterium [mutant phenotype: PMID 27363812]
- gbp4 acts causally upstream of or within neutrophil homeostasis [mutant phenotype: PMID 27363812]
- gbp4 acts causally upstream of or within defense response to bacterium [genetic interaction: PMID 27363812]